L-lysine biosynthesis via DAP pathway in Triticum aestivum (Wheat)

Class: Amino-acid biosynthesis

Sub-pathway: (S)-tetrahydrodipicolinate from L-aspartate
Step 3 of 4: 4-hydroxy-tetrahydrodipicolinate synthase 1, chloroplastic, UniProt P24846, EC 4.3.3.7
  L-aspartate 4-semialdehyde + pyruvate = (2S,4S)-4-hydroxy-2,3,4,5-tetrahydrodipicolinate + H2O + H(+) [RHEA:34171]
  Regulation: Sensitive to lysine inhibition. This inhibition increase in an allosteric manner with increasing concentration of the inhibitor.
  Location: Plastid, chloroplast
  Function: Catalyzes the condensation of (S)-aspartate-beta-semialdehyde [(S)-ASA] and pyruvate to 4-hydroxy-tetrahydrodipicolinate (HTPA).
Step 3 of 4: 4-hydroxy-tetrahydrodipicolinate synthase 2, chloroplastic, UniProt P24847, EC 4.3.3.7
  L-aspartate 4-semialdehyde + pyruvate = (2S,4S)-4-hydroxy-2,3,4,5-tetrahydrodipicolinate + H2O + H(+) [RHEA:34171]
  Regulation: Sensitive to lysine inhibition. This inhibition increase in an allosteric manner with increasing concentration of the inhibitor.
  Location: Plastid, chloroplast
